Enhanced cleavage of VWF variant by ADAMTS13

Organism: Homo sapiens
Source: Reactome R-HSA-9845619

Under normal physiological conditions, a disintegrin and metalloproteinase with thrombospondin type 1 repeats 13 (ADAMTS13) downregulates von Willebrand factor (VWF) procoagulant activity by cleaving the peptide bond between Tyr1605 and Met1606 of VWF in a shear-dependent manner. This Reactome event describes von Willebrand disease (VWD)-associated missense mutations VWF Y1584C (Bowen DJ et al., 2005; Keeney S et al., 2007; Pruss CM et al., 2012), I1568N, G1579R, G1631D, and C1099P (Jacobi PM et al., 2012), which showed enhanced susceptibility to ADAMTS13-mediated proteolysis.
PMID: 22431572, 15755288, 16322474, 21346256

Part of: Defects of platelet adhesion to exposed collagen

Steps:

1. ADAMTS13 cleaves VWF variant multimer
Collagen type I fibril:VWF variant multimer → Collagen type I fibril:cleaved VWF variant multimer
Location: extracellular region
Catalysed by: glc-fuc-ADAMTS13, metalloendopeptidase activity (EC 3.4.24.-)
In circulating blood, VWF detects a vessel injury to inducing the adhesion of platelets to vascular injury sites (Reininger AJ 2008; Mojzisch A & Brehm MA 2021). VWF activity is dependent on its extent of multimerization, as larger VWF structures are more thrombogenic and display higher platelet tethering capacity at sites of a vascular injury. Under normal physiological conditions, a disintegrin and metalloproteinase with thrombospondin type 1 repeats 13 (ADAMTS13) downregulates VWF procoagulant activity by cleaving the peptide bond between Tyr1605 and Met1606 within the A2 domain of VWF in a shear-dependent manner (Furlan M et al., 1996; Tsai HM 1996; Crawley JTB et al., 2011).
This Reactome event describes von Willebrand disease (VWD)-associated missense mutations VWF Y1584C (Bowen DJ et al., 2005; Keeney S et al., 2007; Pruss CM et al., 2012), I1568N, G1579R, G1631D, and C1099P (Jacobi PM et al., 2012), which exhibit enhanced susceptibility to ADAMTS13-mediated proteolysis. Other VWF variants, including G1629E, R1597W, and M1528V (not shown here), have been reported to cause increased proteolysis by ADAMTS13 (Hassenpflug WA et al., 2006). In addition, VWF Y1584C is also associated with accelerated clearance of the VWF multimer (Davies JA et al., 2008).
Where:
  Collagen type I fibril:VWF variant multimer = complex of VWF variants with increased susceptibility to proteolysis, Collagen type I fibril
  VWF variants with increased susceptibility to proteolysis = any of VWF G1579R multimer, VWF I1568N multimer, VWF Y1584C multimer, VWF C1099P multimer, VWF G1631D multimer
  VWF G1579R multimer = complex of 50 vWF G1579R(764-2813)
  VWF I1568N multimer = complex of 50 vWF I1568N(764-2813)
  VWF Y1584C multimer = complex of 50 vWF Y1584C(764-2813)
  VWF C1099P multimer = complex of 50 vWF C1099P(764-2813)
  VWF G1631D multimer = complex of 50 vWF G1631D(764-2813)
  Collagen type I fibril:cleaved VWF variant multimer = complex of Cleaved VWF variants with increased susceptibility to proteolysis, Collagen type I fibril
  Cleaved VWF variants with increased susceptibility to proteolysis = any of Cleaved VWF Y1584C multimer, Cleaved VWF C1099P multimer, Cleaved VWF I1568N multimer, Cleaved VWF G1579R multimer, Cleaved VWF G1631D multimer
  Cleaved VWF Y1584C multimer = any of VWF Y1584C multimer:VWF (1606-2813), VWF Y1584C multimer:VWF Y1584C (764-1605)
  VWF Y1584C multimer:VWF (1606-2813) = complex of VWF (1606-2813), 24 vWF Y1584C(764-2813)
  VWF Y1584C multimer:VWF Y1584C (764-1605) = complex of vWF Y1584C(764-1605), 24 vWF Y1584C(764-2813)
  Cleaved VWF C1099P multimer = any of VWF C1099P multimer:VWF (1606-2813), VWF C1099P multimer:VWF C1099P (764-1605)
  VWF C1099P multimer:VWF (1606-2813) = complex of VWF (1606-2813), 24 vWF C1099P(764-2813)
  VWF C1099P multimer:VWF C1099P (764-1605) = complex of vWF C1099P(764-1605), 24 vWF C1099P(764-2813)
  Cleaved VWF I1568N multimer = any of VWF I1568N multimer:VWF I1568N (1606-2813), VWF I1568N multimer:VWF I1568N (764-1605)
  VWF I1568N multimer:VWF I1568N (1606-2813) = complex of 24 vWF I1568N(764-2813), VWF (1606-2813)
  VWF I1568N multimer:VWF I1568N (764-1605) = complex of 24 vWF I1568N(764-2813), vWF I1568N(764-1605)
  Cleaved VWF G1579R multimer = any of VWF G1579R multimer:VWF (1606-2813), VWF G1579R multimer:VWF G1579R (764-1605)
  VWF G1579R multimer:VWF (1606-2813) = complex of 24 vWF G1579R(764-2813), VWF (1606-2813)
  VWF G1579R multimer:VWF G1579R (764-1605) = complex of 24 vWF G1579R(764-2813), vWF G1579R(764-1605)
  Cleaved VWF G1631D multimer = any of VWF G1631D multimer:VWF G1631D (1606-2813), VWF G1631 multimer:VWF (764-1605)
  VWF G1631D multimer:VWF G1631D (1606-2813) = complex of 24 vWF G1631D(764-2813), vWF G1631D(1606-2813)
  VWF G1631 multimer:VWF (764-1605) = complex of VWF(764-1605), 24 vWF G1631D(764-2813)
  glc-fuc-ADAMTS13: with O-fucosyl-L-serine
PMID: 22431572, 8639781, 15755288, 16322474, 18786007, 17949477, 21346256, 34572000, 17610557, 8639782, 21715306

Genes (2): ADAMTS13, VWF